RPS4Y1 (Homo sapiens): relations recorded in Comparative Toxicogenomics Database

RPS4Y1 is affected by (+)-catechin [PMID 24763279]; arsenite(3-) [PMID 23974009]; benzo[a]pyrene [PMID 27901495]; bisphenol F [PMID 34186270]; butanal [PMID 26079696]; chromium atom [PMID 21437242]; dicrotophos [PMID 28302478]; hydralazine [PMID 17183730]; methyl methanesulfonate [PMID 23649840]; potassium chromate [PMID 22714537]; temozolomide [PMID 31758290]; valproic acid [PMID 17183730].